ZDB-PUB-190127-14 pacsin in cilia assembly
Organism: Danio rerio
Type: Gene Ontology causal activity model
Gene products: pacsin1b, pacsin2

Activities:
1. activity of pacsin1b [mutant phenotype: PMID 30683896]
   is causally upstream of or within cilium assembly [mutant phenotype: PMID 30683896]
2. activity of pacsin2 [mutant phenotype: PMID 30683896]
   is causally upstream of or within cilium assembly [mutant phenotype: PMID 30683896]
Other statements:
- cilium assembly
- molecular_function
- pacsin1b
- pacsin2